wax esters biosynthesis II (MetaCyc pathway)

12 reactions in ModelSEED biochemistry, ordered through shared intermediates.

1. ATP + CoA + Palmitate <=> PPi + AMP + Palmitoyl-CoA
  Palmitate:CoA ligase (AMP-forming), rxn00947; EC 6.2.1.3; dG'0 -3.2 +/- 1.6 kcal/mol (dGPredictor)
2. ATP + CoA + Myristic acid <=> PPi + AMP + Myristoyl-CoA
  acyl-coenzyme A ligase, rxn05736; EC 6.2.1.3; dG'0 -3.2 +/- 1.6 kcal/mol (dGPredictor)
3. ATP + CoA + ocdca <=> PPi + AMP + strcoa
  acyl-coenzyme A ligase, rxn09449; EC 6.2.1.3; dG'0 -3.2 +/- 1.6 kcal/mol (dGPredictor)
4. NAD + CoA + Long-Chain-Aldehydes <=> NADH + H+ + Fatty-Acyl-CoA
  long-chain acyl-CoA reductase, rxn23520; EC 1.2.1.-
5. Fatty-Acyl-CoA + Long-chain-alcohols <=> CoA + Long-Chain-Esters
  long-chain-alcohol O-fatty-acyltransferase, rxn17481; EC 2.3.1.75
6. NADH + H+ + Long-Chain-Aldehydes <=> NAD + Long-chain-alcohols
  RXN-13293.c, rxn23550; EC 1.2.1.-
7. Long-chain-alcohols + Long-Chain-Acyl-CoAs <=> CoA + Wax-Esters
  unnamed reaction, rxn44532
8. ATP + CoA + Long-Chain-Fatty-Acids <=> PPi + AMP + H+ + Fatty-Acyl-CoA
  acyl-coenzyme A ligase, rxn24510; EC 6.2.1.3
9. ATP + CoA + Arachidic acid <=> PPi + AMP + Icosanoyl-CoA
  acyl-coenzyme A ligase, rxn37323; EC 6.2.1.3; dG'0 -3.2 +/- 1.6 kcal/mol (dGPredictor)
10. ATP + CoA + Docosanoate <=> PPi + AMP + Behenoyl-CoA
  acyl-coenzyme A ligase, rxn37324; EC 6.2.1.3; dG'0 -3.2 +/- 1.6 kcal/mol (dGPredictor)
11. NAD + CoA + Long-Chain-Aldehydes <=> NADH + H+ + Long-Chain-Acyl-CoAs
  long-chain acyl-CoA reductase, rxn41007
12. ATP + CoA + Long-Chain-Fatty-Acids <=> PPi + AMP + Long-Chain-Acyl-CoAs
  unnamed reaction, rxn43010

Classes: Fatty Acid and Lipid Biosynthesis

Contains: long-chain fatty acid activation